Insulin receptor substrate-4 interacts with ubiquitin-specific protease 18 to activate the Jak/STAT signaling pathway
Insulin receptor substrate-4 interacts with ubiquitin-specific protease 18 to activate the Jak/STAT signaling pathway. Baihai Jiao, et al. Oncotarget. 2017 Dec 1;8(62):105923-105935. PMC5739690, Figure 8

USP18 binding to IFNAR2 in vivo blocks the interaction between Jak and the IFN receptor, thereby reduces the phosphorylation of the receptor and STATs and suppresses signal pathway. The interaction between IRS4 and USP18 decreased the inhibitory effect of USP18 on Jak/STAT signaling pathway. Therefore, IRS4 enhanced IFN-α induced activation of the Jak/STAT signaling pathway as shown by the increased levels of p-STAT1 and enhanced ISRE activity and increased induction of ISGs.

Possible Homo sapiens genes, matched automatically to the figure's text: USP18, TYK2, JAK1, IRF9
